Organism: Rhodobacterales
Source: RegPrecise 3
Regulator type: RNA regulatory element
Genomes: Silicibacter TM1040 (1 genes); Sulfitobacter sp. EE-36 (1 genes); Roseovarius nubinhibens ISM (1 genes); Oceanicaulis alexandrii HTCC2633 (1 genes); Hyphomonas neptunium ATCC 15444 (1 genes); Oceanicola batsensis HTCC2597 (2 genes); Jannaschia sp. CCS1 (1 genes); Roseovarius sp. 217 (1 genes); Rhodobacterales bacterium HTCC2654 (1 genes)

Regulated gene orthologs, most conserved first:
- COG4125 (Predicted membrane protein): 6 of 9 genomes (TM1040_1959, EE36_10819, ISM_07275, OB2597_05315, ROS217_23162, RB2654_05847)
- ykkC (Quaternary ammonium compound-resistance protein sugE): 3 of 9 genomes (OA2633_14446, HNE_2609, Jann_1290)

Regulog: mini-ykkC - Rhodobacterales
Biological process: Multidrug resistance
Regulator family: RF01068
